# Rickettsialpox
KEGG disease H02379
Category: Bacterial infectious disease

Rickettsialpox is an infectious disease caused by Rickettsia akari, an intracellular gram-negative bacterium, and transmitted by the house mouse mite, Liponyssoides sanguineus. It was initially described in 1946 in New York City and has been reported, mostly in urban environments in the United States, South Africa, Korea, and parts of Russia.

Pathogens:
- Rickettsia akari

Drugs:
- Doxycycline
- Doxycycline hyclate

Classification:
- Human diseases in ICD-11 classification > 01 Certain infectious or parasitic diseases > Other bacterial diseases > Rickettsioses > 1C32  Rickettsialpox
- Genome-based classification of infectious diseases > Bacterial infections > Infections caused by alpha proteobacteria

Cross-references:
- ICD-11: 1C32
- MeSH: D000073605

References:
- Heymann WR. Rickettsialpox. Clin Dermatol 14:279-82 (1996) PMID:8727130
- Saini R et al. Rickettsialpox: report of three cases and a review. J Am Acad Dermatol 51:S137-42 (2004) doi:10.1016/j.jaad.2004.03.036
